Kcnh6: innate immunity interactions
Curated in InnateDB. Organism: Mus musculus.

Sfpi1 interacts with Kcnh6 (physical association; Kcnh6 dna). chromatin immunoprecipitation assay, lymphocyte, bone marrow cell line, PMID 21474105
Trim33 interacts with Kcnh6 (physical association; Kcnh6 dna). chromatin immunoprecipitation assay, hematopoietic stem cell, bone marrow, PMID 21474105